Ticlopidine
KEGG drug group DG00156

Class
  Blood modifier agent
  DG01950  Antithrombotic agent
  DG01712  Antiplatelet agent
  DG01808  Thienopyridine
  DG01809  P2Y12 receptor antagonist
  DG01808  Thienopyridine
  Metabolizing enzyme inhibitor
  DG01634  CYP1A2 inhibitor
  DG02892  CYP2B6 inhibitor
  DG01933  CYP2C19 inhibitor
  DG01645  CYP2D6 inhibitor

Members
  D08594  Ticlopidine (INN)
  D01028  Ticlopidine hydrochloride (JP18/USP)  <JP>

Comment
  ATC code: B01AC05
